MNXR199242: reaction in the MetaNetX namespace

Reaction: hydrogencarbonate (MNXM1094693) + 2 NADH (MNXM10) + 3 CO2 (MNXM13) + 4 a reduced ferredoxin [iron-sulfur] cluster (MNXM169) + 3 H(+) (MNXM1) + 3 ATP (MNXM3) + NADPH (MNXM738702) = 4 an oxidized ferredoxin [iron-sulfur] cluster (MNXM178) + 3 ADP (MNXM40333) + oxaloacetate (MNXM46) + NADP(+) (MNXM5) + 2 NAD(+) (MNXM8) + 3 phosphate (MNXM9) + H2O (WATER)
Mass and charge balanced.
Compounds:
- hydrogencarbonate (MNXM1094693; chebi:17544), CHO3, charge -1, SMILES [H]OC(=O)[O-]
- NADH (MNXM10; chebi:57945), C21H27N7O14P2, charge -2, SMILES NC(=O)C1=CN([C@@H]2O[C@H](COP(=O)([O-])OP(=O)([O-])OC[C@H]3O[C@@H](N4C=NC5=C4N=CN=C5N)[C@H](O)[C@@H]3O)[C@@H](O)[C@H]2O)C=CC1
- CO2 (MNXM13; chebi:16526), CO2, charge 0, SMILES O=C=O
- a reduced ferredoxin [iron-sulfur] cluster (MNXM169; metacycM:Reduced-ferredoxins), Fe2S2*8, charge 1, SMILES [*][*][Fe+2]1([*][*])[S-2][Fe+3]([*][*])([*][*])[S-2]1
- H(+) (MNXM1; mnx:PROTON), H, charge 1, SMILES [H+]
- ATP (MNXM3; chebi:30616), C10H12N5O13P3, charge -4, SMILES NC1=NC=NC2=C1N=CN2[C@@H]1O[C@H](COP(=O)([O-])OP(=O)([O-])OP(=O)([O-])[O-])[C@@H](O)[C@H]1O
- NADPH (MNXM738702; chebi:57783), C21H26N7O17P3, charge -4, SMILES NC(=O)C1=CN([C@@H]2O[C@H](COP(=O)([O-])OP(=O)([O-])OC[C@H]3O[C@@H](N4C=NC5=C4N=CN=C5N)[C@H](OP(=O)([O-])[O-])[C@@H]3O)[C@@H](O)[C@H]2O)C=CC1
- an oxidized ferredoxin [iron-sulfur] cluster (MNXM178; metacycM:Oxidized-ferredoxins), Fe2S2*8, charge 2, SMILES [*][*][Fe+3]1([*][*])[S-2][Fe+3]([*][*])([*][*])[S-2]1
- ADP (MNXM40333; chebi:456216), C10H12N5O10P2, charge -3, SMILES NC1=NC=NC2=C1N=CN2[C@@H]1O[C@H](COP(=O)([O-])OP(=O)([O-])[O-])[C@@H](O)[C@H]1O
- oxaloacetate (MNXM46; chebi:16452), C4H2O5, charge -2, SMILES O=C([O-])CC(=O)C(=O)[O-]
- NADP(+) (MNXM5; chebi:58349), C21H25N7O17P3, charge -3, SMILES NC(=O)C1=CC=C[N+]([C@@H]2O[C@H](COP(=O)([O-])OP(=O)([O-])OC[C@H]3O[C@@H](N4C=NC5=C4N=CN=C5N)[C@H](OP(=O)([O-])[O-])[C@@H]3O)[C@@H](O)[C@H]2O)=C1
- NAD(+) (MNXM8; chebi:57540), C21H26N7O14P2, charge -1, SMILES NC(=O)C1=CC=C[N+]([C@@H]2O[C@H](COP(=O)([O-])OP(=O)([O-])OC[C@H]3O[C@@H](N4C=NC5=C4N=CN=C5N)[C@H](O)[C@@H]3O)[C@@H](O)[C@H]2O)=C1
- phosphate (MNXM9; chebi:43474), HO4P, charge -2, SMILES [H]OP(=O)([O-])[O-]
- H2O (WATER; mnx:WATER), H2O, charge 0, SMILES [H]O[H]

The same reaction in each source database:
- KEGG R13222: 3 ATP + NADPH + 3 CO2 + HCO3- + 2 NADH + 4 Reduced ferredoxin + 7 H+ <=> 3 ADP + NADP+ + Oxaloacetate + 3 Orthophosphate + 2 NAD+ + 4 Oxidized ferredoxin + H2O
